A glycan

## Properties
Mass: 810.7 (Ser/Thr)
Composition: (Glc)5 (Ser/Thr)1

This glycan is (Glc)5 (Ser/Thr)1.
KEGG glycan G11059

## Cross-references
CCSD
GlyTouCan: G67645HZ
JCGGDB: JCGG-STR029668
